Dpm1 (MGI:MGI:1330239)
GO-CAM causal activity model. Organism: Mus musculus.

Annotated activities:
- Dpm1 has dolichyl-phosphate beta-D-mannosyltransferase activity; occurs in T cell [PMID 9535917]
- Dpm1 has dolichyl-phosphate beta-D-mannosyltransferase activity [GO_REF:0000008]
- Dpm1 acts causally upstream of or within GPI anchor biosynthetic process [GO_REF:0000008]
- Dpm1 acts causally upstream of or within dolichyl monophosphate biosynthetic process [GO_REF:0000008]
- Dpm1 acts causally upstream of or within GPI anchor biosynthetic process (occurs in T cell) [PMID 9535917]
- Dpm1 acts causally upstream of or within dolichyl monophosphate biosynthetic process (occurs in T cell) [PMID 9535917]
Other statements:
- Dpm1 (located in endoplasmic reticulum) [GO_REF:0000008]
- Dpm1 (located in membrane) [GO_REF:0000008]
- Dpm1 (part of dolichol-phosphate-mannose synthase complex) [GO_REF:0000008]